Organism: Coxiella burnetii (strain RSA 493 / Nine Mile phase I)

Sub-pathway: CMP-3-deoxy-D-manno-octulosonate from 3-deoxy-D-manno-octulosonate and CTP
Step 1 of 1: 3-deoxy-manno-octulosonate cytidylyltransferase, gene kdsB (CBU_0479), UniProt Q83E52, EC 2.7.7.38
  3-deoxy-alpha-D-manno-oct-2-ulosonate + CTP = CMP-3-deoxy-beta-D-manno-octulosonate + diphosphate [RHEA:23448]
  Location: Cytoplasm
  Evidence for the pathway: by sequence model

Pathway: CMP-3-deoxy-D-manno-octulosonate biosynthesis (nucleotide-sugar biosynthesis) in Coxiella burnetii (strain RSA 493 / Nine Mile phase I).
